11-oxyandrogens biosynthesis (MetaCyc pathway; reactions matched in BKMS-react)

1. 5-Androstene-3,17-dione = 4-Androstene-3,17-dione
   enzyme: steroid DELTA-isomerase (EC 5.3.3.1) [Homo sapiens HSD3B1, HSD3B2; Mus musculus Hsd3b1, Hsd3b2, Hsd3b3, Hsd3b6]; glutathione transferase (EC 2.5.1.18) [Homo sapiens GSTT2, GSTA1, GSTA2, GSTA3, GSTA4, GSTA5, GSTK1, GSTM1, GSTM2, GSTM3, GSTM4, GSTM5; Mus musculus Gsta1, Gsta2, Gsta3, Gsta4, Gstk1, Gstm1, Gstm2, Gstm3, Gstm4, Gstm5, Gstm6, Gstm7; Saccharomyces cerevisiae S288C GRX1, GRX2, GTT1, GTT2, GTO1, ECM4, GTO3; Escherichia coli K-12 gstA, gstB, yfcF; Arabidopsis thaliana DHAR1, DHAR2, DHAR3, DHAR4, P42769, GSTF2, GSTF3, GSTF4, GSTF5, GSTF6, GSTF7, GSTF8]
   note: natural substrates
   ids: MetaCyc RXN66-362; SABIO-RK 7930; BRENDA BS1076
2. 4-androstene-3,17-dione + reduced adrenal ferredoxin + O2 = 11beta-hydroxy-4-androstene-3,17-dione + oxidized adrenal ferredoxin + H2O
   enzyme: steroid 11beta-monooxygenase (EC 1.14.15.4) [Homo sapiens CYP11B1, CYP11B2; Mus musculus Cyp11b2]
   note: natural substrates, generic
   ids: KEGG R02725; MetaCyc RXN-21980; BRENDA BS186775
3. testosterone + reduced adrenal ferredoxin + O2 = 11beta-hydroxytestosterone + oxidized adrenal ferredoxin + H2O
   enzyme: steroid 11beta-monooxygenase (EC 1.14.15.4) [Homo sapiens CYP11B1, CYP11B2; Mus musculus Cyp11b2]
   note: natural substrates, generic
   ids: MetaCyc RXN-21981; BRENDA BS377855
4. androst-4-ene-3,11,17-trione + NADPH = 11beta-hydroxyandrost-4-ene-3,17-dione + NADP+
   enzyme: 11beta-hydroxysteroid dehydrogenase (EC 1.1.1.146) [Homo sapiens HSD11B1; Mus musculus Hsd11b1; Arabidopsis thaliana HSD1]
   note: natural substrates
   ids: KEGG R04758; MetaCyc RXN-21983; BRENDA BS187260
5. androst-5-ene-3beta,17beta-diol + NADP+ = dehydroepiandrosterone + NADPH
   enzyme: 3(or 17)beta-hydroxysteroid dehydrogenase (EC 1.1.1.51) [Homo sapiens AKR1C1, AKR1C2, AKR1C4, HSD17B1; Mus musculus Hsd17b1]; 17beta-estradiol 17-dehydrogenase (EC 1.1.1.62) [Homo sapiens AKR1C1, AKR1C2, AKR1C3, AKR1C4, HSD17B11, HSD17B12, HSD17B13, HSD17B1, HSD17B2, HSD17B3, HSD17B7, HSD17B8; Mus musculus Hsd17b11, Hsd17b12, Hsd17b13, Hsd17b1, Hsd17b2, Hsd17b3, Hsd17b7, Hsd17b8, Dhrs11, Hsd17b6, Hsd17b10]; testosterone 17beta-dehydrogenase (NADP+) (EC 1.1.1.64) [Homo sapiens AKR1B15, AKR1C3, HSD17B3; Mus musculus Hsd17b3]
   note: NAD+ (see R03406); natural substrates
   ids: KEGG R03407; MetaCyc RXN-21977; SABIO-RK 3210; BRENDA BS188301
6. 11-ketoandrostenedione + NADPH = 11-ketotestosterone + NADP+
   enzyme: testosterone 17beta-dehydrogenase (NADP+) (EC 1.1.1.64) [Homo sapiens AKR1B15, AKR1C3, HSD17B3; Mus musculus Hsd17b3]
   note: natural substrates
   ids: MetaCyc RXN-21984; BRENDA BS383596
7. androstenediol + NAD+ = 17beta-hydroxyandrost-5-en-3-one + NADH + H+
   enzyme: 3beta-hydroxy-DELTA5-steroid dehydrogenase (EC 1.1.1.145) [Homo sapiens HSD3B1, HSD3B2; Mus musculus Hsd3b1, Hsd3b2, Hsd3b3, Hsd3b6]
   note: natural substrates
   ids: MetaCyc RXN-21988
8. 11beta-hydroxy-5alpha-androstanedione + NADP+ = 11beta-hydroxyandrostenedione + NADPH + H+
   enzyme: 3-oxo-5alpha-steroid 4-dehydrogenase (NADP+) (EC 1.3.1.22) [Homo sapiens SRD5A1, SRD5A2, SRD5A3; Mus musculus Srd5a1, Srd5a2, Srd5a3; Arabidopsis thaliana DET2]
   note: natural substrates
   ids: MetaCyc RXN-22007
9. 11beta-hydroxy-5alpha-androstanedione + NADP+ = 11-oxo-5alpha-androstanedione + NADPH + H+
   enzyme: 11beta-hydroxysteroid dehydrogenase (EC 1.1.1.146) [Homo sapiens HSD11B1; Mus musculus Hsd11b1; Arabidopsis thaliana HSD1]
   note: natural substrates
   ids: MetaCyc RXN-22008
10. 11beta-hydroxydihydrotestosterone + NADP+ = 11beta-hydroxytestosterone + NADPH + H+
   enzyme: 3-oxo-5alpha-steroid 4-dehydrogenase (NADP+) (EC 1.3.1.22) [Homo sapiens SRD5A1, SRD5A2, SRD5A3; Mus musculus Srd5a1, Srd5a2, Srd5a3; Arabidopsis thaliana DET2]
   note: natural substrates
   ids: MetaCyc RXN-22009
11. 11beta-hydroxydihydrotestosterone + NADP+ = 11-oxodihydrotestosterone + NADPH + H+
   enzyme: 11beta-hydroxysteroid dehydrogenase (EC 1.1.1.146) [Homo sapiens HSD11B1; Mus musculus Hsd11b1; Arabidopsis thaliana HSD1]
   note: natural substrates
   ids: MetaCyc RXN-22010
12. pregnenolone + reduced [NADPH-hemoprotein reductase] + dioxygen = 17-alpha-hydroxypregnenolone + oxidized [NADPH-hemoprotein reductase] + H2O
   enzyme: steroid 17alpha-monooxygenase (EC 1.14.14.19) [Homo sapiens CYP17A1; Mus musculus Cyp17a1]
   note: natural substrates, generic, protein
   ids: MetaCyc RXN66-340
13. 17-alpha-hydroxypregnenolone + reduced [NADPH-hemoprotein reductase] + dioxygen = 3-beta-hydroxyandrost-5-en-17-one + acetate + oxidized [NADPH-hemoprotein reductase] + H2O + H+
   enzyme: 17alpha-hydroxyprogesterone deacetylase (EC 1.14.14.32) [Homo sapiens CYP17A1; Mus musculus Cyp17a1]
   note: natural substrates, generic, protein
   ids: MetaCyc RXN66-341
14. 11beta-hydroxytestosterone + NADP+ = 11-oxotestosterone + NADPH + H+
   enzyme: 11beta-hydroxysteroid dehydrogenase (EC 1.1.1.146) [Homo sapiens HSD11B1; Mus musculus Hsd11b1; Arabidopsis thaliana HSD1]
   note: natural substrates
   ids: MetaCyc RXN-21982
15. dehydroepiandrosterone + NAD+ = androst-5-en-3,17-dione + NADH + H+
   enzyme: 3beta-hydroxy-DELTA5-steroid dehydrogenase (EC 1.1.1.145) [Homo sapiens HSD3B1, HSD3B2; Mus musculus Hsd3b1, Hsd3b2, Hsd3b3, Hsd3b6]; 3(or 17)beta-hydroxysteroid dehydrogenase (EC 1.1.1.51) [Homo sapiens AKR1C1, AKR1C2, AKR1C4, HSD17B1; Mus musculus Hsd17b1]
   note: natural substrates
   ids: MetaCyc RXN66-342; SABIO-RK 7900; BRENDA BS257032
16. 17beta-hydroxyandrost-5-en-3-one = testosterone
   enzyme: steroid DELTA-isomerase (EC 5.3.3.1) [Homo sapiens HSD3B1, HSD3B2; Mus musculus Hsd3b1, Hsd3b2, Hsd3b3, Hsd3b6]
   note: natural substrates
   ids: MetaCyc RXN-21989
17. 11-oxo-5alpha-androstanedione + NADP+ = 11-oxoandrostenedione + NADPH + H+
   enzyme: 3-oxo-5alpha-steroid 4-dehydrogenase (NADP+) (EC 1.3.1.22) [Homo sapiens SRD5A1, SRD5A2, SRD5A3; Mus musculus Srd5a1, Srd5a2, Srd5a3; Arabidopsis thaliana DET2]
   note: natural substrates
   ids: MetaCyc RXN-22005
18. 11-oxodihydrotestosterone + NADP+ = 11-oxotestosterone + NADPH + H+
   enzyme: 3-oxo-5alpha-steroid 4-dehydrogenase (NADP+) (EC 1.3.1.22) [Homo sapiens SRD5A1, SRD5A2, SRD5A3; Mus musculus Srd5a1, Srd5a2, Srd5a3; Arabidopsis thaliana DET2]
   note: natural substrates
   ids: MetaCyc RXN-22004
19. 11-oxodihydrotestosterone + NADP+ = 11-oxo-5alpha-androstanedione + NADPH + H+
   enzyme: testosterone 17beta-dehydrogenase (NADP+) (EC 1.1.1.64) [Homo sapiens AKR1B15, AKR1C3, HSD17B3; Mus musculus Hsd17b3]
   note: natural substrates
   ids: MetaCyc RXN-22006
20. testosterone + NADP+ = androstenedione + NADPH + H+
   enzyme: 11beta-hydroxysteroid dehydrogenase (EC 1.1.1.146) [Homo sapiens HSD11B1; Mus musculus Hsd11b1; Arabidopsis thaliana HSD1]; estradiol 17alpha-dehydrogenase (EC 1.1.1.148); carbonyl reductase (NADPH) (EC 1.1.1.184) [Homo sapiens CBR1, CBR3, DHRS4; Mus musculus Cbr1, Cbr2, Cbr3, Dhrs4]; alcohol dehydrogenase (NADP+) (EC 1.1.1.2) [Homo sapiens AKR1A1, AKR7A3; Mus musculus Akr1a1; Saccharomyces cerevisiae S288C ADH6, ADH7, YPR1; Escherichia coli K-12 ahr, dkgA, dkgB, gpr, yahK, yeaE, yqhD]; 3(or 17)alpha-hydroxysteroid dehydrogenase (EC 1.1.1.209) [Homo sapiens AKR1C1, AKR1C2, AKR1C4, DHRS9, HSD17B6, RDH16, RDH5; Mus musculus Akr1c21, Dhrs9, Hsd17b6, Rdh16, Rdh5]; 3alpha-hydroxysteroid 3-dehydrogenase (Re-specific) (EC 1.1.1.213); 3alpha(17beta)-hydroxysteroid dehydrogenase (NAD+) (EC 1.1.1.239) [Homo sapiens AKR1C3, HSD17B2, HSD17B8, HSD17B6, HSD17B10; Mus musculus Hsd17b2, Hsd17b8, Hsd17b6, Hsd17b10]; 3alpha-hydroxysteroid 3-dehydrogenase (Si-specific) (EC 1.1.1.50); 3(or 17)beta-hydroxysteroid dehydrogenase (EC 1.1.1.51) [Homo sapiens AKR1C1, AKR1C2, AKR1C4, HSD17B1; Mus musculus Hsd17b1]; 17beta-estradiol 17-dehydrogenase (EC 1.1.1.62) [Homo sapiens AKR1C1, AKR1C2, AKR1C3, AKR1C4, HSD17B11, HSD17B12, HSD17B13, HSD17B1, HSD17B2, HSD17B3, HSD17B7, HSD17B8; Mus musculus Hsd17b11, Hsd17b12, Hsd17b13, Hsd17b1, Hsd17b2, Hsd17b3, Hsd17b7, Hsd17b8, Dhrs11, Hsd17b6, Hsd17b10]; testosterone 17beta-dehydrogenase (NADP+) (EC 1.1.1.64) [Homo sapiens AKR1B15, AKR1C3, HSD17B3; Mus musculus Hsd17b3]
   note: NAD+ (see R01836); natural substrates
   ids: KEGG R01838; MetaCyc 1.1.1.51-RXN,1.1.1.64-RXN; SABIO-RK 1917; BRENDA BR29315
Gene names in square brackets are Swiss-Prot proteins with that EC number.